Reaction: (indol-3-yl)acetaldehyde oxime (MNXM1364302) + CO2 (MNXM13) + 2 NADP(+) (MNXM5) + 3 H2O (WATER) = 2 H(+) (MNXM1) + 2 O2 (MNXM735438) + 2 NADPH (MNXM738702) + L-tryptophan (MNXM741553)
Mass and charge balanced.
Compounds:
- (indol-3-yl)acetaldehyde oxime (MNXM1364302; chebi:28311), C10H10N2O, charge 0, SMILES ON=CCC1=CNC2=C1C=CC=C2
- CO2 (MNXM13; chebi:16526), CO2, charge 0, SMILES O=C=O
- NADP(+) (MNXM5; chebi:58349), C21H25N7O17P3, charge -3, SMILES NC(=O)C1=CC=C[N+]([C@@H]2O[C@H](COP(=O)([O-])OP(=O)([O-])OC[C@H]3O[C@@H](N4C=NC5=C4N=CN=C5N)[C@H](OP(=O)([O-])[O-])[C@@H]3O)[C@@H](O)[C@H]2O)=C1
- H2O (WATER; mnx:WATER), H2O, charge 0, SMILES [H]O[H]
- H(+) (MNXM1; mnx:PROTON), H, charge 1, SMILES [H+]
- O2 (MNXM735438; chebi:15379), O2, charge 0, SMILES O=O
- NADPH (MNXM738702; chebi:57783), C21H26N7O17P3, charge -4, SMILES NC(=O)C1=CN([C@@H]2O[C@H](COP(=O)([O-])OP(=O)([O-])OC[C@H]3O[C@@H](N4C=NC5=C4N=CN=C5N)[C@H](OP(=O)([O-])[O-])[C@@H]3O)[C@@H](O)[C@H]2O)C=CC1
- L-tryptophan (MNXM741553; chebi:57912), C11H12N2O2, charge 0, SMILES [NH3+][C@@H](CC1=CNC2=C1C=CC=C2)C(=O)[O-]

The same reaction in each source database:
- SABIO-RK: 2 H+ + L-Tryptophan + 2 NADPH + 2 O2 = 3 H2O + 2 NADP+ + CO2 + Indole-3-acetaldoxime

Names: tryptophan N-monooxygenase
EC numbers: 1.14; 1.14.14.156 (tryptophan N-monooxygenase)
Source identifiers: SABIO-RK 13305
MetaNetX MNXR197292
